Candidate Drosophila melanogaster genes, from OCR of the figure and alias matching: aub, piwi, AGO3

Caption: The ping-pong model: piRNA generation process is coupled with RNA interference mediated by Piwi proteins (PIWI, AUB and AGO3) (redrawn from fig. 2 of ). PIWI and AUB preferentially bind to antisense piRNAs. Guided by piRNAs, PIWI and AUB cleave TE transcripts having complementary sequences to the piRNA sequences, which lead to the inactivation of TE transcript as well as the generation of new sense piRNAs. AGO3 mainly binds sense piRNAs to target antisense TE transcripts, generate new antisense piRNA and complete the other half of the amplification cycle. The source of the primary piRNAs that initiate the amplification cycle may be maternally inherited (; ; ). Recent studies suggest a modified picture, namely that PIWI is responsible for piRNA generation through another pathway in the somatic tissue of Drosophila ovaries, while AUB and AGO3 are involved in the above ping-pong model in germline tissues (; ).
Paper: Transposable elements in natural populations of Drosophila melanogaster. Yuh Chwen G. Lee, et al. Philos Trans R Soc Lond B Biol Sci. 2010 Apr 27;365(1544):1219-1228. PMC2871824, F6
Pathway figure: The ping-pong model: piRNA generation process is coupled with RNA interference mediated by Piwi proteins (PIWI, AUB and AGO3) (redrawn from fig. 2 of )
